Pathway: LPS lipid A biosynthesis
Organism: Rhizobium rhizogenes (strain K84 / ATCC BAA-868) (Agrobacterium radiobacter)

Class: Bacterial outer membrane biogenesis

Member: Bifunctional protein GlmU, gene glmU (Arad_2356), UniProt B9JF80, EC 2.7.7.23, 2.3.1.157
  alpha-D-glucosamine 1-phosphate + acetyl-CoA = N-acetyl-alpha-D-glucosamine 1-phosphate + CoA + H(+) [RHEA:13725]
  N-acetyl-alpha-D-glucosamine 1-phosphate + UTP + H(+) = UDP-N-acetyl-alpha-D-glucosamine + diphosphate [RHEA:13509]
  Cofactors: Mg(2+)
  Location: Cytoplasm
  Evidence for the pathway: by sequence model
Member: UDP-3-O-acylglucosamine N-acyltransferase, gene lpxD (Arad_2229), UniProt B9JEX8, EC 2.3.1.191
  a UDP-3-O-[(3R)-3-hydroxyacyl]-alpha-D-glucosamine + a (3R)-hydroxyacyl-[ACP] = a UDP-2-N,3-O-bis[(3R)-3-hydroxyacyl]-alpha-D-glucosamine + holo-[ACP] + H(+) [RHEA:53836]
  Evidence for the pathway: by sequence model
